Exocrine (acinar)
Organism: Homo sapiens
Source: UniProt tissue, tissue

Members (3):
KCNK16, KCNK17, KCNK5